formate assimilation into 5,10-methylenetetrahydrofolate

Organisms with evidence: Clostridium cylindrosporum, Neomoorella thermoacetica, Homo sapiens, Methylorubrum extorquens AM1, Arabidopsis thaliana, Spinacia oleracea, Escherichia coli str. K-12 substr. MG1655, Bacillus methanolicus, Mycoplasmoides pneumoniae M129, Lathyrus oleraceus
Source: MetaCyc

Steps:
1. a tetrahydrofolate + ATP + formate => an N10-formyltetrahydrofolate + ADP + phosphate (EC 6.3.4.3; FORMATETHFLIG-RXN)
   enzyme: formate--tetrahydrofolate ligase [Clostridium cylindrosporum], encoded by fhs (Q07064); activated by K+ (allosteric), ammonium (allosteric); inhibited by phosphate
   enzyme: formyltetrahydrofolate synthetase [Moorella thermoacetica], encoded by ftfL (P21164)
   enzyme: formyltetrahydrofolate synthetase [Homo sapiens], encoded by MTHFD1 (P11586)
   enzyme: formate-tetrahydrofolate ligase [Methylobacterium extorquens], encoded by ftfL (MexAM1_META1p0329)
   enzyme: formyltetrahydrofolate synthetase [Arabidopsis thaliana], encoded by THFS
   enzyme: formyltetrahydrofolate synthetase [Spinacia oleracea], encoded by SFS1
2. an N10-formyltetrahydrofolate + H+ <=> a 5,10-methenyltetrahydrofolate + H2O (EC 3.5.4.9; METHENYLTHFCYCLOHYDRO-RXN)
   enzyme: methenyltetrahydrofolate cyclohydrolase [Escherichia coli], encoded by folD (b0529); inhibited by 10-formyl-tetrahydrofolate mono-L-glutamate (competitive); located in cytosol
   enzyme: methenyltetrahydrofolate cyclohydrolase [Moorella thermoacetica], encoded by folD (Moth_1516)
   enzyme: methenyltetrahydrofolate cyclohydrolase [Homo sapiens], encoded by MTHFD2 (P13995); located in mitochondrion
   enzyme: methenyl tetrahydrofolate cyclohydrolase [Methylobacterium extorquens], encoded by fchA (MexAM1_META1p1729)
   enzyme: 5,10-methenyl-tetrahydropteroyl-[γ-Glu] 5-hydrolase (decyclizing), gene not recorded (protein CYC subunits); inhibited by 7,8-dihydrofolate monoglutamate (competitive)
   enzyme: methenyl tetrahydrofolate cyclohydrolase, gene not recorded (protein FolD)
   enzyme: methenyltetrahydrofolate cyclohydrolase [Bacillus methanolicus], encoded by folD (I3EAB7)
   enzyme: methenyltetrahydrofolate cyclohydrolase [Homo sapiens], encoded by MTHFD1 (P11586)
   enzyme: methenyltetrahydrofolate cyclohydrolase [Mycoplasma pneumoniae], encoded by folD (MPN_017)
   enzyme: 5,10-methenyltetrahydrofolate 5-hydrolase (decyclizing), gene not recorded (protein CYC subunits)
   enzyme: methenyltetrahydrofolate cyclohydrolase, encoded by folD
   enzyme: methenyltetrahydrofolate cyclohydrolase [Pisum sativum], encoded by AF030516; located in cytosol
3. a 5,10-methenyltetrahydrofolate + NADPH <=> a 5,10-methylenetetrahydrofolate + NADP+ (EC 1.5.1.5; METHYLENETHFDEHYDROG-NADP-RXN)
   enzyme: NADP-dependent methylenetetrahydrofolate dehydrogenase, gene not recorded (protein FolD)
   enzyme: methylenetetrahydrofolate dehydrogenase [Homo sapiens], encoded by MTHFD1 (P11586)
   enzyme: NADP+-dependent methylenetetrahydrofolate dehydrogenase [Moorella thermoacetica], encoded by folD (Moth_1516); inhibited by NAD+ (competitive)
   enzyme: methylenetetrahydrofolate dehydrogenase [Bacillus methanolicus], encoded by folD (I3EAB7)
   enzyme: methylenetetrahydrofolate dehydrogenase [Escherichia coli], encoded by folD (b0529); inhibited by 10-formyl-tetrahydrofolate mono-L-glutamate, ATP (competitive), tris, GTP, IMP, 2-mercaptoethanol; located in cytosol
   enzyme: methylenetetrahydrofolate dehydrogenase, gene not recorded (protein methylenetetrahydrofolate dehydrogenase subunit); inhibited by ATP
   enzyme: methylenetetrahydrofolate dehydrogenase [Mycoplasma pneumoniae], encoded by folD (MPN_017)
   enzyme: NADP-dependent methylene tetrahydrofolate dehydrogenase [Methylobacterium extorquens], encoded by mtdA (MexAM1_META1p1728)
   enzyme: 5,10-methylenetetrahydrofolate:NADP+ oxidoreductase, gene not recorded (protein CYC subunits)
   enzyme: methylenetetrahydrofolate dehydrogenase, encoded by folD
   enzyme: methylenetetrahydrofolate dehydrogenase [Pisum sativum], encoded by AF030516; located in cytosol

Genes (10): fhs, ftfL, MTHFD1, THFS, SFS1, folD, MTHFD2, fchA, AF030516, mtdA

Identifier: PWY-1722
Pathway class: C1 Compound Utilization and Assimilation
Linked pathways: an N10-formyltetrahydrofolate -> 5-aminoimidazole ribonucleotide biosynthesis I
Expected taxonomic range: Eukaryota; Archaea; Bacteria
Key reactions: formyltetrahydrofolate synthetase
